Possible Homo sapiens genes, matched automatically to the figure's text: FGF2, IGF1R, FGFR2, TIMP1, TIMP2, SRC, STAT3, PTEN, BAX, CDK2, CCND1, EPHB3, ERG

Caption: Graphical summary of the anticancer mechanisms of formononetin. Formononetin acts on multiple signaling pathways in cancer cells. It induces apoptosis via classical caspase-dependent pathway and modulation of Bcl-2 family of proteins. It induces cell cycle arrest by modulating the cycle regulatory proteins. It inactivates signaling pathways, namely, JAK/STAT pathway, PI3K/AKT pathway, as well as MAPK (ERK1/2) pathways. Formononetin also modulates several miRNA expressions as well as supresses cell migration, invasion, and angiogenesis (; ; ; ; ; ; ; ; ; ; ). NAG-1, nonsteroidal anti-inflammatory drug (NSAID)-activated gene-1; IAP, inhibitors of apoptosis proteins; IL-6, interleukin-6; PARP, poly(ADP-ribose) polymerase; GSH, glutathione; GSSG, oxidized glutathione; GR, glutathione reductase; PTEN, phosphatase and tensin; HIFα, hypoxia inducible factor α; miR, microRNA; TIMP, tissue inhibitors of metalloproteinases; ER, estrogen receptor; MMP, matrix metalloproteinases; CDK, cyclin dependent kinases; STAT, signal transducer and activator of transcription; PI3K, phosphatidylinositol 3-kinase; AKT, protein kinase B; VEGF, vascular endothelial growth factor; FGF, fibroblast growth factor; FGFR, fibroblast growth factor receptor; IGF-1R, insulin-like growth factor 1 receptor; ERK, extracellular signal-regulated kinase; JAK, Janus kinase; ROS, reactive oxygen species.
Paper: Formononetin: A Review of Its Anticancer Potentials and Mechanisms. Kai-Ching Tay, et al. Front Pharmacol. 2019;10:820. PMC6676344, F2
Pathway figure: Graphical summary of the anticancer mechanisms of formononetin
